Enzyme: KAT8
Species: Mus musculus
Database: iPTMnet
Note: the organism is that of the substrates

Substrates (acetylation sites) (1):
- Baz2a (bromodomain adjacent to zinc finger domain, 2A): K672 (UniProt); PMID 19578370
